Organism: Escherichia coli O157:H7

Member: Alanine racemase, biosynthetic, gene alr (Z5651), UniProt Q8X5V2, EC 5.1.1.1
  L-alanine = D-alanine [RHEA:20249]
  Cofactors: pyridoxal 5'-phosphate
  Function: Catalyzes the interconversion of L-alanine and D-alanine. Provides the D-alanine required for cell wall biosynthesis (By similarity).
Member: D-alanyl-D-alanine carboxypeptidase DacA, gene dacA (Z0777), UniProt P0AEB4, EC 3.4.16.4
  Preferential cleavage: (Ac)2-L-Lys-D-Ala-|-D-Ala. Also transpeptidation of peptidyl-alanyl moieties that are N-acyl substituents of D-alanine.
  Location: Cell inner membrane; Peripheral membrane protein
Member: D-alanine--D-alanine ligase A, gene ddlA (Z0477), UniProt P0A6J9, EC 6.3.2.4
  2 D-alanine + ATP = D-alanyl-D-alanine + ADP + phosphate + H(+) [RHEA:11224]
  Cofactors: Mg(2+), Mn(2+)
  Location: Cytoplasm
  Function: Cell wall formation.
Member: D-alanine--D-alanine ligase B, gene ddlB (Z0102), UniProt Q8X9Y6, EC 6.3.2.4
  2 D-alanine + ATP = D-alanyl-D-alanine + ADP + phosphate + H(+) [RHEA:11224]
  Cofactors: Mg(2+), Mn(2+)
  Location: Cytoplasm
  Function: Cell wall formation.
Member: Peptidoglycan D,D-transpeptidase FtsI, gene ftsI (Z0094), UniProt P0AD69, EC 3.4.16.4
  Preferential cleavage: (Ac)2-L-Lys-D-Ala-|-D-Ala. Also transpeptidation of peptidyl-alanyl moieties that are N-acyl substituents of D-alanine.
  Location: Cell inner membrane; Single-pass membrane protein
  Function: Catalyzes cross-linking of the peptidoglycan cell wall at the division septum.
  Evidence for the pathway: by sequence model
Member: Probable peptidoglycan glycosyltransferase FtsW, gene ftsW (Z0099), UniProt P0ABG6, EC 2.4.99.28
  [GlcNAc-(1->4)-Mur2Ac(oyl-L-Ala-gamma-D-Glu-L-Lys-D-Ala-D-Ala)](n)-di-trans,octa-cis-undecaprenyl diphosphate + beta-D-GlcNAc-(1->4)-Mur2Ac(oyl-L-Ala-gamma-D-Glu-L-Lys-D-Ala-D-Ala)-di-trans,octa-cis-undecaprenyl diphosphate = [GlcNAc-(1->4)-Mur2Ac(oyl-L-Ala-gamma-D-Glu-L-Lys-D-Ala-D-Ala)](n+1)-di-trans,octa-cis-undecaprenyl diphosphate + di-trans,octa-cis-undecaprenyl diphosphate + H(+) [RHEA:23708]
  Location: Cell inner membrane; Multi-pass membrane protein
  Function: Peptidoglycan polymerase that is essential for cell division.
  Evidence for the pathway: by sequence model
Member: Phospho-N-acetylmuramoyl-pentapeptide-transferase, gene mraY (Z0097), UniProt P64258, EC 2.7.8.13
  UDP-N-acetyl-alpha-D-muramoyl-L-alanyl-gamma-D-glutamyl-meso-2,6-diaminopimeloyl-D-alanyl-D-alanine + di-trans,octa-cis-undecaprenyl phosphate = di-trans,octa-cis-undecaprenyl diphospho-N-acetyl-alpha-D-muramoyl-L-alanyl-D-glutamyl-meso-2,6-diaminopimeloyl-D-alanyl-D-alanine + UMP [RHEA:28386]
  Cofactors: Mg(2+)
  Location: Cell inner membrane; Multi-pass membrane protein
  Function: Catalyzes the initial step of the lipid cycle reactions in the biosynthesis of the cell wall peptidoglycan: transfers peptidoglycan precursor phospho-MurNAc-pentapeptide from UDP-MurNAc-pentapeptide onto the lipid carrier undecaprenyl phosphate, yielding undecaprenyl-pyrophosphoryl-MurNAc-pentapeptide, known as lipid I.
  Evidence for the pathway: by sequence model
Member: Peptidoglycan D,D-transpeptidase MrdA, gene mrdA (Z0781), UniProt P0AD67, EC 3.4.16.4
  Preferential cleavage: (Ac)2-L-Lys-D-Ala-|-D-Ala. Also transpeptidation of peptidyl-alanyl moieties that are N-acyl substituents of D-alanine.
  Location: Cell inner membrane; Single-pass membrane protein
  Evidence for the pathway: by sequence model
Member: Peptidoglycan glycosyltransferase MrdB, gene mrdB (Z0780), UniProt P0ABG8, EC 2.4.99.28
  [GlcNAc-(1->4)-Mur2Ac(oyl-L-Ala-gamma-D-Glu-L-Lys-D-Ala-D-Ala)](n)-di-trans,octa-cis-undecaprenyl diphosphate + beta-D-GlcNAc-(1->4)-Mur2Ac(oyl-L-Ala-gamma-D-Glu-L-Lys-D-Ala-D-Ala)-di-trans,octa-cis-undecaprenyl diphosphate = [GlcNAc-(1->4)-Mur2Ac(oyl-L-Ala-gamma-D-Glu-L-Lys-D-Ala-D-Ala)](n+1)-di-trans,octa-cis-undecaprenyl diphosphate + di-trans,octa-cis-undecaprenyl diphosphate + H(+) [RHEA:23708]
  Location: Cell inner membrane; Multi-pass membrane protein
  Function: Peptidoglycan polymerase that is essential for cell wall elongation.
  Evidence for the pathway: by sequence model
Member: Biosynthetic peptidoglycan transglycosylase, gene mtgA (Z4571), UniProt Q8X9I1, EC 2.4.99.28
  [GlcNAc-(1->4)-Mur2Ac(oyl-L-Ala-gamma-D-Glu-L-Lys-D-Ala-D-Ala)](n)-di-trans,octa-cis-undecaprenyl diphosphate + beta-D-GlcNAc-(1->4)-Mur2Ac(oyl-L-Ala-gamma-D-Glu-L-Lys-D-Ala-D-Ala)-di-trans,octa-cis-undecaprenyl diphosphate = [GlcNAc-(1->4)-Mur2Ac(oyl-L-Ala-gamma-D-Glu-L-Lys-D-Ala-D-Ala)](n+1)-di-trans,octa-cis-undecaprenyl diphosphate + di-trans,octa-cis-undecaprenyl diphosphate + H(+) [RHEA:23708]
  Location: Cell inner membrane; Single-pass membrane protein
  Function: Peptidoglycan polymerase that catalyzes glycan chain elongation from lipid-linked precursors.
  Evidence for the pathway: by sequence model
Member: UDP-N-acetylglucosamine 1-carboxyvinyltransferase, gene murA (Z4552), UniProt Q8X9J9, EC 2.5.1.7
  phosphoenolpyruvate + UDP-N-acetyl-alpha-D-glucosamine = UDP-N-acetyl-3-O-(1-carboxyvinyl)-alpha-D-glucosamine + phosphate [RHEA:18681]
  Location: Cytoplasm
  Evidence for the pathway: by sequence model
Member: UDP-N-acetylenolpyruvoylglucosamine reductase, gene murB (Z5543), UniProt Q8X711, EC 1.3.1.98
  UDP-N-acetyl-alpha-D-muramate + NADP(+) = UDP-N-acetyl-3-O-(1-carboxyvinyl)-alpha-D-glucosamine + NADPH + H(+) [RHEA:12248]
  Cofactors: FAD
  Location: Cytoplasm
  Function: Cell wall formation.
  Evidence for the pathway: by sequence model
Member: UDP-N-acetylmuramate--L-alanine ligase, gene murC (Z0101), UniProt P65471, EC 6.3.2.8
  UDP-N-acetyl-alpha-D-muramate + L-alanine + ATP = UDP-N-acetyl-alpha-D-muramoyl-L-alanine + ADP + phosphate + H(+) [RHEA:23372]
  Location: Cytoplasm
  Function: Cell wall formation.
  Evidence for the pathway: by sequence model
Member: UDP-N-acetylmuramoylalanine--D-glutamate ligase, gene murD (Z0098), UniProt Q8X9Y9, EC 6.3.2.9
  UDP-N-acetyl-alpha-D-muramoyl-L-alanine + D-glutamate + ATP = UDP-N-acetyl-alpha-D-muramoyl-L-alanyl-D-glutamate + ADP + phosphate + H(+) [RHEA:16429]
  Location: Cytoplasm
Member: UDP-N-acetylmuramoyl-L-alanyl-D-glutamate--2,6-diaminopimelate ligase, gene murE (Z0095), UniProt Q8X9Z2, EC 6.3.2.13
  UDP-N-acetyl-alpha-D-muramoyl-L-alanyl-D-glutamate + meso-2,6-diaminopimelate + ATP = UDP-N-acetyl-alpha-D-muramoyl-L-alanyl-gamma-D-glutamyl-meso-2,6-diaminopimelate + ADP + phosphate + H(+) [RHEA:23676]
  Cofactors: Mg(2+)
  Location: Cytoplasm
  Function: Catalyzes the addition of meso-diaminopimelic acid to the nucleotide precursor UDP-N-acetylmuramoyl-L-alanyl-D-glutamate (UMAG) in the biosynthesis of bacterial cell-wall peptidoglycan.
  Evidence for the pathway: by sequence model
Member: UDP-N-acetylglucosamine--N-acetylmuramyl-(pentapeptide) pyrophosphoryl-undecaprenol N-acetylglucosamine transferase, gene murG (Z0100), UniProt Q8X9Y8, EC 2.4.1.227
  di-trans,octa-cis-undecaprenyl diphospho-N-acetyl-alpha-D-muramoyl-L-alanyl-D-glutamyl-meso-2,6-diaminopimeloyl-D-alanyl-D-alanine + UDP-N-acetyl-alpha-D-glucosamine = di-trans,octa-cis-undecaprenyl diphospho-[N-acetyl-alpha-D-glucosaminyl-(1->4)]-N-acetyl-alpha-D-muramoyl-L-alanyl-D-glutamyl-meso-2,6-diaminopimeloyl-D-alanyl-D-alanine + UDP + H(+) [RHEA:31227]
  Location: Cell inner membrane; Peripheral membrane protein; Cytoplasmic side
  Function: Cell wall formation. Catalyzes the transfer of a GlcNAc subunit on undecaprenyl-pyrophosphoryl-MurNAc-pentapeptide (lipid intermediate I) to form undecaprenyl-pyrophosphoryl-MurNAc-(pentapeptide)GlcNAc (lipid intermediate II).
  Evidence for the pathway: by sequence model
Member: Glutamate racemase, gene murI (Z5528), UniProt P63633, EC 5.1.1.3
  L-glutamate = D-glutamate [RHEA:12813]
  Evidence for the pathway: by sequence model
Member: Probable lipid II flippase MurJ, gene murJ (Z1707), UniProt P0AF17
  Location: Cell inner membrane; Multi-pass membrane protein
  Function: Involved in peptidoglycan biosynthesis. Transports lipid-linked peptidoglycan precursors from the inner to the outer leaflet of the cytoplasmic membrane.
  Evidence for the pathway: by sequence model
Member: Probable L,D-transpeptidase YbiS, gene ybiS (Z1041), UniProt P0AAY0, EC 2.-.-.-
  Location: Periplasm
  Function: Responsible, at least in part, for anchoring of the major outer membrane lipoprotein (Lpp) to the peptidoglycan via a meso-diaminopimelyl-L-Lys- bond on the terminal residue of Lpp.

Pathway: peptidoglycan biosynthesis (cell wall biogenesis) in Escherichia coli O157:H7.
